Uncx (MGI:MGI:108013)
GO-CAM causal activity model. Organism: Mus musculus.

Annotated activities:
- Uncx acts causally upstream of or within regulation of cell differentiation [PMID 10804169]
- Uncx acts causally upstream of or within cartilage condensation (occurs in T2 rib pre-cartilage condensation) [PMID 10804168]
- Uncx acts causally upstream of or within regulation of gene expression [PMID 20692344]
- Uncx acts causally upstream of or within cartilage condensation (occurs in T4 rib pre-cartilage condensation) [PMID 10804168]
- Uncx acts causally upstream of or within pattern specification process (occurs in trunk somite) [PMID 10804169]
- Uncx acts causally upstream of or within olfactory bulb interneuron differentiation [PMID 20692344]
- Uncx acts causally upstream of or within cartilage condensation (occurs in T3 rib pre-cartilage condensation) [PMID 10804168]
- Uncx acts causally upstream of or within cartilage condensation (occurs in T1 rib pre-cartilage condensation) [PMID 10804169]
- Uncx acts causally upstream of or within cartilage condensation (occurs in T5 rib pre-cartilage condensation) [PMID 10804168]
- Uncx acts causally upstream of or within dorsal spinal cord development (results in development of dorsal root ganglion) [PMID 10804168]
- Uncx acts causally upstream of or within common myeloid progenitor cell proliferation [PMID 20692344]